sodium bromide (cpd30673) in ModelSEED biochemistry

MetaCyc CPD-22954

Formed in:
- sodium bromide [inside] <=> sodium bromide [outside] (rxn39187)